Reaction: 1-octadec-9-enoyl-sn-glycerol 3-phosphate + Triacylglycerol (16:0/18:1(9Z)/18:1(11Z)) = 1,2-Diacyl-sn-glycerol (1-hexadecanoyl,2-(9Z)-octadecenoyl, 16:0/18:1(9Z)) + 1-(9Z)-octadecenoyl,2-(11Z)-octadecenoyl-sn-glycerol 3-phosphate
Not balanced or not checked.

The same reaction in each source database:
- BiGG: 1-octadec-9-enoyl-sn-glycerol 3-phosphate + Triacylglycerol (16:0/18:1(9Z)/18:1(11Z)) = 1,2-Diacyl-sn-glycerol (1-hexadecanoyl,2-(9Z)-octadecenoyl, 16:0/18:1(9Z)) + 1-(9Z)-octadecenoyl,2-(11Z)-octadecenoyl-sn-glycerol 3-phosphate

Names: Phospholipid: diacylglycerol acyltransferase (18:1(11Z))

Source identifiers: BiGG PLDAGAT1601819Z18111Z3
MetaNetX MNXR102914
